Organism: Francisella tularensis subsp. tularensis (strain WY96-3418)

Sub-pathway: sulfite from sulfate
Step 1 of 3: Sulfate adenylyltransferase subunit 1, gene cysN (FTW_0959), UniProt A4IXZ5, EC 2.7.7.4
  sulfate + ATP + H(+) = adenosine 5'-phosphosulfate + diphosphate [RHEA:18133]
  Function: With CysD forms the ATP sulfurylase (ATPS) that catalyzes the adenylation of sulfate producing adenosine 5'-phosphosulfate (APS) and diphosphate, the first enzymatic step in sulfur assimilation pathway. APS synthesis involves the formation of a high-energy phosphoric-sulfuric acid anhydride bond driven by GTP hydrolysis by CysN coupled to ATP hydrolysis by CysD.
  Evidence for the pathway: by sequence model

Pathway: hydrogen sulfide biosynthesis (sulfur metabolism) in Francisella tularensis subsp. tularensis (strain WY96-3418).
